L-leucine biosynthesis in Salinispora tropica (strain ATCC BAA-916 / DSM 44818 / JCM 13857 / NBRC 105044 / CNB-440)

Class: Amino-acid biosynthesis

Sub-pathway: L-leucine from 3-methyl-2-oxobutanoate
Step 2 of 4: 3-isopropylmalate dehydratase large subunit, gene leuC (Strop_1258), UniProt A4X4C8, EC 4.2.1.33
  (2R,3S)-3-isopropylmalate = (2S)-2-isopropylmalate [RHEA:32287]
  Cofactors: [4Fe-4S] cluster
  Evidence for the pathway: by sequence model
Step 2 of 4: 3-isopropylmalate dehydratase small subunit, gene leuD (Strop_1259), UniProt A4X4C9, EC 4.2.1.33
  (2R,3S)-3-isopropylmalate = (2S)-2-isopropylmalate [RHEA:32287]
  Evidence for the pathway: by sequence model
